MNXR139676: S-adenosyl-L-methionine:4-aminoanhydrochlortetracycline N-methyltransferase

Reaction: Anhydrochlortetracycline (MNXM10714) + 2 S-adenosyl-L-homocysteine (MNXM1102167) + H(+) (MNXM1) = 4-Aminoanhydrochlortetracycline (MNXM1363450) + 2 S-adenosyl-L-methionine (MNXM1363767)
Mass and charge balanced.
Compounds:
- Anhydrochlortetracycline (MNXM10714; chebi:81648), C22H21ClN2O7, charge 0, SMILES CC1=C2C(Cl)=CC=C(O)C2=C(O)C2=C1C[C@H]1[C@H](N(C)C)C(O)=C(C(N)=O)C(=O)[C@@]1(O)C2=O
- S-adenosyl-L-homocysteine (MNXM1102167; chebi:57856), C14H20N6O5S, charge 0, SMILES NC1=NC=NC2=C1N=CN2[C@@H]1O[C@H](CSCC[C@H]([NH3+])C(=O)[O-])[C@@H](O)[C@H]1O
- H(+) (MNXM1; mnx:PROTON), H, charge 1, SMILES [H+]
- 4-Aminoanhydrochlortetracycline (MNXM1363450; seedM:cpd19565), C20H16ClN2O7, charge -1, SMILES CC1=C2C[C@H]3[C@H](N)C(=O)C(C(N)=O)=C([O-])[C@@]3(O)C(=O)C2=C(O)C2=C(O)C=CC(Cl)=C12
- S-adenosyl-L-methionine (MNXM1363767; chebi:59789), C15H23N6O5S, charge 1, SMILES C[S+](CC[C@H]([NH3+])C(=O)[O-])C[C@H]1O[C@@H](N2C=NC3=C2N=CN=C3N)[C@H](O)[C@@H]1O
EC numbers: 2.1.1.-

The same reaction in each source database:
- ModelSEED rxn16062 (S-adenosyl-L-methionine:4-aminoanhydrochlortetracycline N-methyltransferase; R09200): 2 S-Adenosyl-L-methionine + 4-Aminoanhydrochlortetracycline = 2 S-Adenosyl-homocysteine + 2 H+ + Anhydrochlortetracycline
